Candidate Homo sapiens genes, from OCR of the figure and alias matching: HLA-G, KIR2DL4, PDK2, PBX1, PTN, OGN, MT-CO2

Caption: Schematic of the molecular interaction between HLA-G and decidual NK cells at the maternal–fetal interface. Several microRNAs (miR-133a, miR-152, and miR-148a) bind to the 3′ UTR of HLA-G, resulting in the downregulation of HLA-G expression in trophoblast cells. When miRNAs are bound to HLA-G, they influence the secretion ability of dNK cells upon interaction with KIR2DL4. KIR2DL4, in turn, interacts with DNA-PKcs and initiates a signaling pathway involving serine/threonine kinases DNA-PKcs and Akt, as well as NF-κB. This pathway leads to the expression of the senescence-associated secretory phenotype (SASP), which includes pro-inflammatory factors like TNF-α, IL-1β, and IFN-γ, as well as pro-angiogenic factors such as IL-6 and IL-8. In addition, ILT2 activates the PI3K-AKT signaling pathway, resulting in the secretion of the growth-promoting factors pleiotrophin (PTN) and osteoglycin (OGN), which facilitate early fetal growth. HLA-G-incorporated NK cells possess lower toxicity. NK cells that acquire HLA-G from EVT via trogocytosis have reduced cytotoxicity. They are important for maintaining the immune tolerance of the maternal–fetal interface and the viral immunity
Paper: The Molecular Mechanisms of HLA-G Regulatory Function on Immune Cells during Early Pregnancy. Jia Mao, et al. Biomolecules. 2023 Aug;13(8). PMC10452754, F2
Pathway figure: The molecular interaction between HLA-G and decidual NK cells at the maternal–fetal interface
